N6,N6,N6-Trimethyl-L-lysine (cpd02374) in ModelSEED biochemistry

formula C9H21N2O2, charge 1, mass 189.0; SMILES C[N+](C)(C)CCCC[C@H]([NH3+])C(=O)[O-]; InChIKey MXNRLFUSFKVQSK-QMMMGPOBSA-O

Synonyms: (2S)-2-azaniumyl-6-(trimethylazaniumyl)hexanoate; (5-amino-5-carboxylato-pentyl)-trimethyl-ammonium; (S)-2-amino-6-(trimethylammonio)hexanoic acid; (S)-5-amino-5-carboxy-N,N,N-trimethyl-1-pentanaminium; N6,N6,N6-trimethyl-L-lysin-N6-ium; N6-trimethyllysine; N(6),N(6),N(6)-trimethyl-L-lysine; N(epsilon)-trimethyllysine

KEGG C03793; MetaCyc N6N6N6-TRIMETHYL-L-LYSINE; ChEBI 58100; BiGG tmlys

Consumed in:
- O2 + 2-Oxoglutarate + N6,N6,N6-Trimethyl-L-lysine => CO2 + Succinate + 3-Hydroxy-N6,N6,N6-trimethyl-L-lysine (rxn02469, EC 1.14.11.8)
- N6,N6,N6-Trimethyl-L-lysine + Protein <=> H2O + Protein N6,N6,N6-trimethyl-L-lysine (rxn06646, EC 3.4.-.-)
- N6,N6,N6-Trimethyl-L-lysine + 2 Protein <=> 2 H2O + Protein N6,N6,N6-trimethyl-L-lysine (rxn11598, EC 3.4.-.-)
- O2 + 2-Oxoglutarate + N6,N6,N6-Trimethyl-L-lysine => CO2 + Succinate (rxn42278, EC 1.14.11.8)
- O2 + 2-Oxoglutarate + N6,N6,N6-Trimethyl-L-lysine => CO2 + Succinate + (3S)-3-hydroxy-N(6),N(6),N(6)-trimethyl-L-lysine (rxn48888)